Pyruvate metabolism in Escherichia coli str. K-12 substr. W3110
Subsystem of iEC1372_W3110, a genome-scale metabolic model of Escherichia coli str. K-12 substr. W3110. It holds 10 reactions and 38 genes.
The model file names no subsystems; reactions are grouped by the subsystem or pathway that their identifiers have in BiGG, VMH, KEGG or MetaCyc, so a group may be only a fragment of its pathway.

reaction | equation | compartment | EC | gene rule | PMID
ACKr: Acetate kinase | Acetate + ATP ⇌ Acetyl phosphate + ADP | cytosol | 2.7.2.15, 2.7.2.1 | Y7U_RS16155 or Y7U_RS12030 or Y7U_RS09710 | -
PTAr: Phosphotransacetylase | Acetyl-CoA + Phosphate ⇌ Acetyl phosphate + CoA | cytosol | 2.3.1.8 | Y7U_RS12035 or Y7U_RS12810 | -
ALCD2x: Alcohol dehydrogenase (ethanol) | Ethanol + NAD+ ⇌ Acetaldehyde + H+ + NADH | cytosol | 1.1.1.71, 1.1.1.1 | adhP [Y7U_RS07765] or Y7U_RS06480 or Y7U_RS01835 | -
ACALD: Acetaldehyde dehydrogenase (acetylating) | Acetaldehyde + CoA + NAD+ ⇌ Acetyl-CoA + H+ + NADH | cytosol | 1.2.1.10 | Y7U_RS01810 or Y7U_RS06480 | -
POR5: Pyruvate synthase | CoA + 2 Flavodoxin semi oxidized + Pyruvate ⇌ Acetyl-CoA + CO2 + 2 Flavodoxin reduced + H+ | cytosol | - | (Y7U_RS03545 and Y7U_RS07245) or (Y7U_RS15040 and Y7U_RS07245) | -
ACS: Acetyl-CoA synthetase | Acetate + ATP + CoA → Acetyl-CoA + AMP + Diphosphate | cytosol | 6.2.1.1 | Y7U_RS21155 | -
OAADC: Oxaloacetate decarboxylase | H+ + Oxaloacetate → CO2 + Pyruvate | cytosol | 4.1.1.3, 1.1.1.38, 1.1.1.40 | Y7U_RS09715 | -
PFL: Pyruvate formate lyase | CoA + Pyruvate → Acetyl-CoA + Formate | cytosol | 2.3.1.54 | (pflA [Y7U_RS04685] and Y7U_RS04690) or (pflA [Y7U_RS04685] and Y7U_RS16145) or (pflD [Y7U_RS17280] and Y7U_RS17275) or ((pflA [Y7U_RS04685] and Y7U_RS04690) and Y7U_RS13460) | -
FHL: Formate-hydrogen lyase | Formate + H+ → CO2 + Hydrogen | cytosol | - | (Y7U_RS21205 and (Y7U_RS12940 and Y7U_RS12945 and hycD [Y7U_RS12950] and Y7U_RS12955 and hyfE [Y7U_RS12960] and Y7U_RS12965 and Y7U_RS12970 and Y7U_RS12975 and Y7U_RS12980 and Y7U_RS12985)) or (Y7U_RS21205 and (Y7U_RS14130 and Y7U_RS14135 and hycE [Y7U_RS14140] and hycD [Y7U_RS14145] and Y7U_RS14150 and Y7U_RS14155)) | - Closed in the default model.
LDH_D: D-lactate dehydrogenase | D-Lactate + NAD+ ⇌ H+ + NADH + Pyruvate | cytosol | 1.1.1.28 | Y7U_RS11145 or Y7U_RS07260 | -

Genes: Y7U_RS01810, Y7U_RS06480, Y7U_RS16155, Y7U_RS12030, Y7U_RS09710, adhP, Y7U_RS01835, Y7U_RS21155, Y7U_RS21205, Y7U_RS12940, Y7U_RS12945, hycD, Y7U_RS12955, hyfE, Y7U_RS12965, Y7U_RS12970, Y7U_RS12975, Y7U_RS12980, Y7U_RS12985, Y7U_RS14130, Y7U_RS14135, hycE, Y7U_RS14150, Y7U_RS14155, Y7U_RS09715, pflA, Y7U_RS04690, Y7U_RS16145, pflD, Y7U_RS17275, Y7U_RS13460, Y7U_RS03545, Y7U_RS07245, Y7U_RS15040, Y7U_RS12035, Y7U_RS12810, Y7U_RS11145, Y7U_RS07260